Ortholog: 4-amino-4-deoxychorismate mutase
KEGG ortholog K23874
Symbol: cmlD, papB
EC: 5.4.99.67

Functional classification
KEGG Orthology (KO) > Not Included in Pathway or Brite > Unclassified: metabolism > Enzymes with EC numbers
Enzymes > 5. Isomerases > 5.4  Intramolecular transferases > 5.4.99  Transferring other groups > 5.4.99.67  4-amino-4-deoxychorismate mutase

References
He J et al. The gene cluster for chloramphenicol biosynthesis in Streptomyces venezuelae ISP5230 includes novel shikimate pathway homologues and a monomodular non-ribosomal peptide synthetase gene. Microbiology 147:2817-29 (2001) doi:10.1099/00221287-147-10-2817
Blanc V et al. Identification and analysis of genes from Streptomyces pristinaespiralis encoding enzymes involved in the biosynthesis of the 4-dimethylamino-L-phenylalanine precursor of pristinamycin I. Mol Microbiol 23:191-202 (1997) PMID:9044253
